# (GalNAc)1 (GlcNAc)1 (Man)1 (Rib-ol)2 (P)3 (Ser/Thr)1
KEGG glycan G13094

[Properties]
- Mass: 1076.7 (Ser/Thr)
- Composition: (GalNAc)1 (GlcNAc)1 (Man)1 (Rib-ol)2 (P)3 (Ser/Thr)1

[Reactions]
- UDP-D-xylose + G13094 <=> UDP + G13095 (R12244, EC 2.4.2.61)
- G13093 + CDP-ribitol <=> G13094 + CMP (R12295, EC 2.7.8.-)

[Pathways]
- Mannose type O-glycan biosynthesis (map00515)
- Metabolic pathways (map01100)

[Modules]
- O-glycan biosynthesis, mannose type (core M3) (M00872)
